PNPT1 (Homo sapiens): relations recorded in PhosphoSitePlus

PNPT1 has its phosphorylation controlled by PRKDC [PMID 17525332, 22815474].